Organism: Bos taurus
Source: PhosphoSitePlus regulatory sites

Modified sites with a known effect (1):
- Y1326 phosphorylation: DALAEAVyEELDYLL | function: intracellular localization | process: endocytosis, altered | PMID 16997376; 19130552

Protein: CD163L1 (CD163 molecule-like 1)
Protein type: Membrane protein, integral; Receptor, misc.
UniProt: P30205
